Organism: Bos taurus
Type: enzyme
General function: Amino acid transport and metabolism

## Associated metabolites
L-Glutamic acid; L-Isoleucine; Oxoglutaric acid; L-Leucine; L-Valine; Pyridoxal 5'-phosphate

Protein: Branched-chain-amino-acid aminotransferase (gene BCAT1, UniProt A4IFQ7, BMDBP00226)